EC 4.1.1.90: peptidyl-glutamate 4-carboxylase (BRENDA) (part 1 of 2)
Reaction: peptidyl-4-carboxyglutamate + 2,3-Epoxyphylloquinone + H2O = peptidyl-glutamate + CO2 + O2 + phylloquinol
Class: Lyases > Carbon-carbon lyases > Carboxy-lyases
Synonyms: carboxylase, Ci-GGC, gamma glutamyl carboxylase, gamma-carboxylase, gamma-glutamyl carboxylase, GGCX, glutamate carboxylase, matrix gamma-carboxyglutamate protein, matrix Gla protein, peptidyl-glutamate 4-carboxylase, peptidyl-glutamate 4-carboxylase (2-methyl-3-phytyl-1,4-naphthoquinone-epoxidizing), two-chain carboxylase, vitamin K carboxylase, vitamin K-dependent carboxylase, vitamin K-dependent gamma-glutamyl carboxylase, vitamin K-dependent gamma-glutamylcarboxylase, VKC, VKD carboxylase
BRENDA pathways: vitamin K-epoxide cycle
KEGG pathways: Biosynthesis of secondary metabolites; Ubiquinone and other terpenoid-quinone biosynthesis
MetaCyc pathways: vitamin K-epoxide cycle

Hubbard, B.R.; Ulrich, M.M.W.; Jacobs, M.; Vermeer, C.; Walsh, C.; Furie, B.; Furie, B.C. Vitamin K-dependent carboxylase: affinity purification from bovine liver by using a synthetic propeptide containing the gamma-carboxylation recognition site (1989), Proc. Natl. Acad. Sci. USA, 86, 6893-6897.
Organisms: Bos taurus
Protein: GGCX (Q07175)
Natural substrates and products: L-glutamate + CO2 + O2 + vitamin K hydroquinone -> gamma-carboxy L-glutamate + vitamin K epoxide + H2O; enzyme catalyzes the posttranslational modification of specific glutamic acid residues to form gamma-carboxygutamic acid residues within the vitamin K-dependent proteins
Substrates and products: FLEEL + CO2 + O2 + vitamin K hydroquinone -> ? + vitamin K epoxide + H2O; proPT28 + CO2 + O2 + vitamin K hydroquinone -> ? + vitamin K epoxide + H2O (proPT28: synthetic peptide is designated by the following nomenclature: pro indicates the presence of the propeptide sequence, PT indicates prothrombin, the protein on which the peptide sequence is based, and 28 indicates the number of amino acid residues in the peptide)
Cofactors: vitamin K
Metals and ions: calcium-binding protein
Inhibitors (-): anti-carboxylase antiserum (effect of anti-carboxylase antiserum on carboxylase activity: under the conditions employed the carboxylation is inhibited by 80%, with parallel inhibition of CO2 incorporation into FLEEL and proPT28 (synthetic peptide)); in the presence of high concentrations of propeptide, only minimal carboxylase activity is measurable. Antibodies to the protein inhibit the carboxylase activity in crude preparations
Specific activity: specific activities of the partially purified microsomes and the homogeneous vitamin K-dependent carboxylase are 2.77 and 279.6 nmol of vitamin K epoxide per h per mg of protein, a 101fold purification of the vitamin K epoxidase activity from partially purified microsomes
Localisation: membrane; microsome
Source tissue: liver
Subunits: monomer (1 * 77000, SDS-PAGE)
Molecular weight: 77000 Da (single major band on SDS gel electrophoresis. The eluted protein contains both stable vitamin K-dependent carboxylase and vitamin K epoxidase activity)
Purification: affinity chromatography
Names used: glutamate carboxylase

Sugiura, I.; Furie, B.; Walsh, C.T.; Furie, B.C. Profactor IX propeptide and glutamate substrate binding sites on the vitamin K-dependent carboxylase identified by site-directed mutagenesis (1996), J. Biol. Chem., 271, 17837-17844.
Organisms: Bos taurus
Protein: GGCX (Q07175)
Natural substrates and products: L-glutamate + CO2 + O2 + vitamin K hydroquinone -> gamma-carboxy L-glutamate + vitamin K epoxide + H2O
Substrates and products: FLEEL + CO2 + O2 + vitamin KH2 -> ? + vitamin K epoxide + H2O; YVFLDHQDADANLILNRPKR + CO2 + O2 + vitamin KH2 -> ? + vitamin K epoxide + H2O
Cofactors: vitamin K
Inhibitors (-): vitamin K (carboxylation of FLEEL by bovine liver carboxylase is inhibited by high concentrations of vitamin KH2. vitamin K (up to 400 mM) and vitamin K epoxide (up to 1 mM) are not inhibitory. R234A/H235A mutant, R406A/H408A mutant, and R513A/K515A mutant are more susceptible to inhibition by vitamin KH2 than wild type enzyme. R234A/H235A mutant and R406A/H408A mutant exhibit maximal activity at 111 mM vitamin KH2 and R513A/K515A mutant at 56 mM vitamin KH2)
KM: 0.0023 mM for YVFLDHQDADANLILNRPKR (FLAG-vitamin K-dependent gamma-glutamyl carboxylase); 0.0038 mM for vitamin KH2 (proPT28, R406A/H408A mutant); 0.004 mM for vitamin KH2 (proPT28, FLAG-vitamin K-dependent gamma-glutamyl carboxylase); 0.0041 mM for YVFLDHQDADANLILNRPKR (R359A/H360A/K361A mutant); 0.0052 mM for YVFLDHQDADANLILNRPKR (R406A/H408A mutant); 0.007 mM for vitamin KH2 (proPT28, R234A/H235A mutant); 0.0081 mM for YVFLDHQDADANLILNRPKR (R234A/H235A mutant); 0.0123 mM for vitamin KH2 (proPT28, R513A/K515A mutant); 0.0144 mM for YVFLDHQDADANLILNRPKR (R513A/K515A mutant); 0.032 mM for vitamin KH2 (FLEEL, R513A/K515A mutant); 0.043 mM for vitamin KH2 (FLEEL, R359A/H360A/K361A mutant); 0.053 mM for vitamin KH2 (FLEEL, R406A/H408A mutant); 0.074 mM for vitamin KH2 (FLEEL, FLAG-vitamin K-dependent gamma-glutamyl carboxylase); 0.097 mM for vitamin KH2 (FLEEL, R234A/H235A mutant); 0.78 mM for YVFLDHQDADANLILNRPKR (FLAG-vitamin K-dependent gamma-glutamyl carboxylase, peptides comprising residue YVFLDHQDADANLILNRPKR concentration 1.6 microM); 0.78 mM for YVFLDHQDADANLILNRPKR (FLAG-vitamin K-dependent gamma-glutamyl carboxylase, peptides comprising residue YVFLDHQDADANLILNRPKR concentration 160 microM); 0.91 mM for YVFLDHQDADANLILNRPKR (FLAG-vitamin K-dependent gamma-glutamyl carboxylase, peptides comprising residue YVFLDHQDADANLILNRPKR concentration 0.16 microM); 0.92 mM for YVFLDHQDADANLILNRPKR (R234A/H235A mutant, peptides comprising residue YVFLDHQDADANLILNRPKR concentration 160 microM); 1 mM for FLEEL (wild type); 1.01 mM for YVFLDHQDADANLILNRPKR (R406A/H408A mutant, proIX18 concentration 160 microM); 1.1 mM for FLEEL (FLAG-vitamin K-dependent gamma-glutamyl carboxylase); 1.23 mM for YVFLDHQDADANLILNRPKR (R406A/H408A mutant, peptides comprising residue YVFLDHQDADANLILNRPKR concentration 1.6 microM); 1.25 mM for YVFLDHQDADANLILNRPKR (R234A/H235A mutant, peptides comprising residue YVFLDHQDADANLILNRPKR concentration 1.6 microM); 1.3 mM for FLEEL (R234A/H235A mutant); 1.5 mM for FLEEL (for wild type FLAG-vitamin K-dependent gamma-glutamyl carboxylase); 1.5 mM for FLEEL (R359A/H360A/K361A mutant); 1.54 mM for YVFLDHQDADANLILNRPKR (R234A/H235A mutant, peptides comprising residue YVFLDHQDADANLILNRPKR concentration 0.16 microM); 1.6 mM for FLEEL (R406A/H408A mutant); 1.78 mM for YVFLDHQDADANLILNRPKR (R406A/H408A mutant, peptides comprising residue YVFLDHQDADANLILNRPKR concentration 0.16 microM); 1.9 mM for FLEEL (R513A/K515A mutant); 2.01 mM for YVFLDHQDADANLILNRPKR (FLAG-vitamin K-dependent gamma-glutamyl carboxylase, peptides comprising residue YVFLDHQDADANLILNRPKR concentration 0 microM); 2.03 mM for YVFLDHQDADANLILNRPKR (R234A/H235A mutant, peptides comprising residue YVFLDHQDADANLILNRPKR concentration 0 microM); 2.06 mM for YVFLDHQDADANLILNRPKR (R406A/H408A mutant, peptides comprising residue YVFLDHQDADANLILNRPKR concentration 0 microM)
kcat: 0.002 s-1 for YVFLDHQDADANLILNRPKR (R359A/H360A/K361A mutant); 0.01 s-1 for YVFLDHQDADANLILNRPKR (R234A/H235A mutant, peptides comprising residue YVFLDHQDADANLILNRPKR concentration 0 microM); 0.015 s-1 for YVFLDHQDADANLILNRPKR (R406A/H408A mutant, peptides comprising residue YVFLDHQDADANLILNRPKR concentration 0 microM); 0.018 s-1 for vitamin KH2 (proPT28, R513A/K515A mutant); 0.02 s-1 for YVFLDHQDADANLILNRPKR (FLAG-vitamin K-dependent gamma-glutamyl carboxylase); 0.02 s-1 for vitamin KH2 (proPT28, FLAG-vitamin K-dependent gamma-glutamyl carboxylase); 0.025 s-1 for vitamin KH2 (proPT28, R406A/H408A mutant); 0.033 s-1 for vitamin KH2 (proPT28, R234A/H235A mutant); 0.042 s-1 for YVFLDHQDADANLILNRPKR (R406A/H408A mutant); 0.056 s-1 for YVFLDHQDADANLILNRPKR (R513A/K515A mutant); 0.059 s-1 for YVFLDHQDADANLILNRPKR (FLAG-vitamin K-dependent gamma-glutamyl carboxylase, peptides comprising residue YVFLDHQDADANLILNRPKR concentration 0 microM); 0.06 s-1 for YVFLDHQDADANLILNRPKR (R234A/H235A mutant); 0.07 s-1 for FLEEL (R513A/K515A mutant); 0.1 s-1 for vitamin KH2 (FLEEL, R513A/K515A mutant); 0.11 s-1 for vitamin KH2 (FLEEL, R359A/H360A/K361A mutant); 0.153 s-1 for YVFLDHQDADANLILNRPKR (R406A/H408A mutant, peptides comprising residue YVFLDHQDADANLILNRPKR concentration 0.16 microM); 0.175 s-1 for YVFLDHQDADANLILNRPKR (R234A/H235A mutant, peptides comprising residue YVFLDHQDADANLILNRPKR concentration 0.16 microM); 0.19 s-1 for FLEEL (R359A/H360A/K361A mutant); 0.324 s-1 for YVFLDHQDADANLILNRPKR (FLAG-vitamin K-dependent gamma-glutamyl carboxylase, peptides comprising residue YVFLDHQDADANLILNRPKR concentration 0.16 microM); 0.347 s-1 for YVFLDHQDADANLILNRPKR (R406A/H408A mutant, peptides comprising residue YVFLDHQDADANLILNRPKR concentration 1.6 microM); 0.391 s-1 for YVFLDHQDADANLILNRPKR (R234A/H235A mutant, peptides comprising residue YVFLDHQDADANLILNRPKR concentration 1.6 microM); 0.465 s-1 for YVFLDHQDADANLILNRPKR (FLAG-vitamin K-dependent gamma-glutamyl carboxylase, peptides comprising residue YVFLDHQDADANLILNRPKR concentration 1.6 microM); 0.488 s-1 for YVFLDHQDADANLILNRPKR (FLAG-vitamin K-dependent gamma-glutamyl carboxylase, peptides comprising residue YVFLDHQDADANLILNRPKR concentration 160 microM); 0.56 s-1 for vitamin KH2 (FLEEL, R406A/H408A mutant); 0.56 s-1 for YVFLDHQDADANLILNRPKR (R406A/H408A mutant, peptides comprising residue YVFLDHQDADANLILNRPKR concentration 160 microM); 0.6 s-1 for vitamin KH2 (FLEEL, R234A/H235A mutant); 0.6 s-1 for FLEEL (for wild type FLAG-vitamin K-dependent gamma-glutamyl carboxylase); 0.64 s-1 for FLEEL (R234A/H235A mutant); 0.645 s-1 for YVFLDHQDADANLILNRPKR (R234A/H235A mutant, peptides comprising residue YVFLDHQDADANLILNRPKR concentration 160 microM); 0.66 s-1 for vitamin KH2 (FLEEL, FLAG-vitamin K-dependent gamma-glutamyl carboxylase); 0.7 s-1 for FLEEL (wild type); 0.7 s-1 for FLEEL (FLAG-vitamin K-dependent gamma-glutamyl carboxylase); 0.72 s-1 for FLEEL (R406A/H408A mutant)
Localisation: endoplasmic reticulum membrane; microsome
Source tissue: liver
Variants: E567A/K569A (CBX567/568); E612A/D614A (CBX612/614); H177A/H178A (CBX177/178); H678A/E679A/R680A (CBX678/679/680); K217A/K218A (inactive, CBX217/218); K346A/R347A (CBX346/347); K438A/D439A/H440A (CBX438/439/440); K622A/E623A/K624A (CBX622/623/624); R234A/H235A mutant, R406A/H408A mutant, and R513A/K515A mutant are more susceptible to inhibition by vitamin KH2 than wild type enzyme. R234A/H235A mutant and R406A/H408A mutant exhibit maximal activity at 111 mM vitamin KH2 and R513A/K515A mutant at 56 mM vitamin KH2; R189A/K190A/R191A (CBX189/190/191); R234A/H235A (vitamin K epoxidase activities are reduced in parallel with the carboxylase activities. Showed defects in the propeptide binding site. Slightly faster mobility than wild-type FLAG-CBX. CBX234/235); R359A/H360A/K361A (vitamin K epoxidase activities are reduced in parallel with the carboxylase activities. Showed defects in the propeptide binding site. CBX359/360/361); R406A/H408A (vitamin K epoxidase activities are reduced in parallel with the carboxylase activities. Showed defects in the propeptide binding site. CBX406/408); R416A/D417A (CBX416/417); R513A/K515A (vitamin K epoxidase activities are reduced in parallel with the carboxylase activities. The show normal affinity for the propeptide, FLEEL, proPT28, and vitamin K hydroquinone but exhibited a low catalytic rate for carboxylation. CBX513/515); R661A/R662A (CBX622/623/624); R671A/R672A/R673A (CBX671/672/673); R687A/K688A (CBX687/688)
Subunits: x * 99000, SDS-PAGE
Molecular weight: 99000 Da (SDS-PAGE, Western Blot. CHO cells transfected with the cDNA for wild type FLAG-vitamin K-dependent gamma-glutamyl carboxylase)
Cloning: expressed in Chinese hamster ovary cells with an immunodetectable octapeptide inserted at the amino-terminal ends
Names used: gamma-glutamyl carboxylase; glutamate carboxylase

Rishavy, M.A.; Hallgren, K.W.; Yakubenko, A.V.; Shtofman, R.L.; Runge, K.W.; Berkner, K.L. Bronsted analysis reveals Lys218 as the carboxylase active site base that deprotonates vitamin K hydroquinone to initiate vitamin K-dependent protein carboxylation (2006), Biochemistry, 45, 13239-13248.
Organisms: Homo sapiens
Substrates and products: L-glutamate + CO2 + O2 + vitamin K hydroquinone -> gamma-carboxy L-glutamate + vitamin K epoxide + H2O
Cofactors: vitamin K
Specific activity: 0.0000026 µmol/min/mg (H160A mutant); 0.0000027 µmol/min/mg (wild type); 0.0000045 µmol/min/mg (H381A mutant)
Variants: H160A (His to Ala mutants all show full epoxidase activity); H287A (His to Ala mutants all show full epoxidase activity); H381A (His to Ala mutants all show full epoxidase activity); K218A (K218A activity is not detectable. The addition of exogenous amines restores K218A activity while having little effect on wild type carboxylase)
pH optimum: 7.5; 8.5 (assay at)
pH range: 5.5-8.5
Cloning: mutational analysis is performed using an expression system lacking endogenous carboxylase. Construction of baculo viruses containing FLAG-tagged carboxylase mutants and expression in infected SF21 cells. Expresses the 758 amino acid human VKD carboxylase bearing a C-terminal extension of AAADYKDDDDK, where the last eight amino acids are the FLAG epitope
Purification: affinity chromatography
Names used: vitamin K-dependent carboxylase; VKD carboxylase

Suttie, J.W. Vitamin K-dependent carboxylase (1985), Annu. Rev. Biochem., 54, 459-477.
Organisms: Rattus norvegicus
Reaction and mechanism: peptidyl-4-carboxyglutamate + 2,3-epoxyphylloquinone + H2O = peptidyl-glutamate + CO2 + O2 + phylloquinol (in the physiological process reaction runs in reversed direction)
Natural substrates and products: cis-isomer of vitamin K1, the 2-desmethyl derivative of phylloquinone, MK-1, or menadione (2 -methyl-1,4-naphthoquinone) have little or no activity; peptidyl-L-glutamate + CO2 + O2 + menaquinone -> ?; peptidyl-L-glutamate + CO2 + O2 + phylloquinone -> peptidyl-4-carboxy L-glutamate + 2,3-epoxyphylloquinone + H2O
Cofactors: vitamin K
Metals and ions: Mn2+, high concentrations significantly decrease or have no effect on Km of a peptide substrate for the enzyme
Activators (+): decarboxylated plasma prothrombin (activates the enzyme); endogenous precursor (activates the enzyme); enzyme activity increases 2-3fold by a vitamin K deficiency or Warfarin treatment
Inhibitors (-): 2,3,5,6-Tetrachloro-4-pyridinol (TCP, anticoagulant action, effective in vitro inhibitor of the carboxylase); 2-chloro-3-phytyl-1,4-naphthoquinone (chloro-K, effective in vivo antagonist of vitamin K, inhibits the enzyme in an competitive fashion); Boc-Ser(OPO4)-Ser(OPO4)-Leu-OMe (inhibits the enzyme apparently competitively with regard to other peptide substrate); CN- (enzyme is blocked by mM concentrations of CN-); Cu2+ (free Cu2+ and Cu2+-complexes inhibit the reaction); ethanol (high concentrations); Hematin; methemoglobin; p-hydroxymercuribenzoate
Localisation: microsome; rough endoplasmic reticulum
Source tissue: bone; cartilage; fibroblast; kidney; kidney cell line; liver; lung; pancreas; placenta; spleen; tendon; testis; thymus; thyroid; uterus
pH optimum: 7.2-7.4 (assay at. The activity falls off sharply above pH 8 or below pH 7)
Thermal stability: 37 °C (enzyme is not very stable at 37°C and lower temperatures are more desirable. At temperatures below 20°C, extended linear rates of incorporation of 14CO2 into exogenous peptide substrates can be observed)
Purification: difficult, different methods shown
Names used: peptidyl-glutamate 4-carboxylase; peptidyl-glutamate 4-carboxylase (2-methyl-3-phytyl-1,4-naphthoquinone-epoxidizing)

Berkner, K.L. The vitamin K-dependent carboxylase (2005), Annu. Rev. Nutr., 25, 127-149.
Organisms: Homo sapiens
Natural substrates and products: uses the oxygenation of vitamin K to convert glutamyl residues to gamma-carboxylated glutamyl residues in vitamin KĀdependent proteins
Substrates and products: gamma-carboxylated glutamyl containing vitamin K-dependent protein + vitamin K epoxide + H2O -> ?; glutamyl containing vitamin K-dependent protein + CO2 + vitamin K hydroquinone + O2 -> ? (propeptide binding increases carboxylase affinity for the Glu substrate, and the coordinated binding of the vitamin KĀdependent propeptide and Glu substrate increase carboxylase affinity for vitamin K and activity, possibly through a mechanism of substrate-assisted catalysis. The propeptide adjacent to the Gla domain is cleaved subsequently to carboxylation. The carboxylase uses the energy of vitamin K hydroquinone oxygenation to convert glutamyl residues to gamma-carboxylated glutamyl residues in vitamin KĀdependent proteins. During carboxylation, the vitamin K hydroquinone cofactor is oxidized to a vitamin K epoxide product. The carboxylase itself is also a vitamin KĀdependent protein and carboxylase carboxylation may be important in regulating the overall process of vitamin KĀdependent protein carboxylation. All vitamin KĀdependent proteins contain multiple glutamyl residues that undergo carboxylation, which is accomplished by a processive mechanism. A single binding event between carboxylase and vitamin KĀdependent protein can give rise to all of the glutamyl to gamm-carboxylated glutamyl conversions in the vitamin KĀdependent protein. Carboxylation is limited to the glutamyl residue residing within the Gla domain)
Cofactors: vitamin K (the carboxylase uses the energy of vitamin K hydroquinone oxygenation to convert glutamyl residues to gamma-carboxylated glutamyl residues in vitamin KĀdependent proteins. During carboxylation, the vitamin K hydroquinone cofactor is oxidized to a vitamin K epoxide product)
Localisation: endoplasmic reticulum (potential impact of quality control components on carboxylation, which occurs in the endoplasmic reticulum during the secretion of vitamin KĀdependent proteins)
Names used: glutamate carboxylase; VKD carboxylase

Canfield, L.M. Vitamin K-dependent oxygenase/carboxylase; differential inactivation by sulfhydryl reagents (1987), Biochem. Biophys. Res. Commun., 148, 184-191.
Organisms: Rattus norvegicus
Protein: Ggcx (O88496)
Substrates and products: separate active sites are required to support vitamin K-dependent epoxide formation and carboxylation. The binding site for vitamin K oxygenase contains an active thiol group
Cofactors: vitamin K
Inhibitors (-): iodoacetic acid (poor inhibitor); N-ethylmaleimide (preincubation with vitamin K hydroquinone prevents NEM inhibition of epoxide formation but not of carboxylation); p-hydroxymercuribenzoate (1 mM, more than 90% inhibition, inhibition is reversed by dithiothreitol)
Localisation: microsome
Source tissue: liver
Names used: glutamate carboxylase

Romero, E.E.; Deo, R.; Velazquez-Estades, L.J.; Roth, D.A. Cloning, structural organization, and transcriptional activity of the rat vitamin K-dependent gamma-glutamyl carboxylase gene (1998), Biochem. Biophys. Res. Commun., 248, 783-788.
Organisms: Rattus norvegicus
Protein: Ggcx (O88496) (Sprague-Dawley rat)
Substrates and products: L-glutamate + CO2 + O2 + vitamin K hydroquinone -> gamma-carboxy L-glutamate + vitamin K epoxide + H2O; osteocalcin + reduced vitamin K + CO2 + O2 -> ? + vitamin K epoxide + H2O
Cofactors: vitamin K
Localisation: endoplasmic reticulum
Source tissue: liver
Names used: gamma-glutamyl carboxylase; glutamate carboxylase

Yamada, M.; Kuliopulos, A.; Nelson, N.P.; Roth, D.A.; Furie, B.; Furie, B.C.; Walsh, C.T. Localization of the factor IX propeptide binding site on recombinant vitamin K dependent carboxylase using benzoylphenylalanine photoaffinity peptide inactivators: carboxylase using benzoylphenylalanine photoaffinity peptide inactivators (1995), Biochemistry, 34, 481-489.
Organisms: Bos taurus
Protein: GGCX (Q07175)
Substrates and products: FLEEL + CO2 + O2 + vitamin KH2 -> ? + vitamin K epoxide + H2O; vitamin K carboxylase specifically interacts with the propeptide region of the precursor forms of vitamin K dependent proteins; N-(bromoacetyl)-FLEELY + CO2 + O2 + vitamin KH2 -> ? + vitamin K epoxide + H2O; ProFIX 19-6BPA + CO2 + O2 + FLEEL + vitamin KH2 -> ? + vitamin K epoxide + H2O (TVFLDHENANKIBNRPKR); ProFIX 19-7BPA + CO2 + O2 + FLEEL + vitamin KH2 -> ? + vitamin K epoxide + H2O (TVFLDHENfiNKBLNRPKR); proFIX19 + CO2 + O2 + FLEEL + vitamin KH2 -> ? + vitamin K epoxide + H2O (TVFLDHENANKILNRPKRY); ProFIX19-13BPA + CO2 + O2 + FLEEL + vitamin KH2 -> ? + vitamin K epoxide + H2O (TVFLDBENWKILNRPKRY); ProFIX19-16BPA + CO2 + O2 + FLEEL + vitamin KH2 -> ? + vitamin K epoxide + H2O (TVBLDHENANKILNRPKRY); proPT28 + CO2 + O2 + FLEEL + vitamin KH2 -> ? + vitamin K epoxide + H2O (HVFLAPQQARSLLQRVRRANTFLEEVRK); proPTl8 + CO2 + O2 + FLEEL + vitamin KH2 -> ? + vitamin K epoxide + H2O (HVFLAPQQARSLLQRVRR)
Cofactors: vitamin K
Activators (+): benzoylphenylalanine (Bpa, the four Bpa peptides enhance gamma-carboxylation by 1.5-2.3fold, and the rate enhancement profiles are very similar to that of proFIX19, showing that these propeptides are recognized by the carboxylase); proFIX19 (enhances gamma-carboxylation of the synthetic FLEEL peptide by 2.2-2.3fold); proPT18 (enhances gamma-carboxylation of the synthetic FLEEL peptide by 2.2-2.3fold)
Inhibitors (-): proFIX19-16BPA propeptide
Ki: 0.0174 mM for proFIX19-16BPA propeptide (competitive inhibition experiments using prom28 substrate)
KM: Km-values measured by hyperbolic weighted least-squares analysis; 1.5 mM for FLEEL (proPTl8 propeptide); 1.6 mM for FLEEL (proFIX19 propeptide); 1.8 mM for FLEEL (proFIX 19-6BPA propeptide); 1.9 mM for FLEEL (proFIX19-16BPA propeptide); 2 mM for FLEEL (proFIX19-13BPA propeptide); 2 mM for FLEEL (proFIX19-7BPApropeptide); 9 mM for FLEEL (none propeptide)
Localisation: microsome
Source tissue: liver
Subunits: x * 94000, SDS-PAGE
Molecular weight: 94000 Da (SDS-PAGE)
Cloning: His6-tagged bovine liver carboxylase (His6-carboxylase) is produced in insect cells using a baculovirus expression system
Names used: glutamate carboxylase

Tie, J.K.; Zheng, M.Y.; Hsiao, K.L.; Perera, L.; Stafford, D.W.; Straight, D.L. Transmembrane domain interactions and residue proline 378 are essential for proper structure, especially disulfide bond formation, in the human vitamin K-dependent gamma-glutamyl carboxylase (2008), Biochemistry, 47, 6301-6310.
Organisms: Homo sapiens
Substrates and products: FLEEL + CO2 + O2 + vitamin K hydroquinone -> ? + vitamin K epoxide + H2O (pentapeptide substrate FLEEL: Phe-Leu-Glu-Glu-Leu, used for carboxylation activity)
Cofactors: vitamin K
Localisation: endoplasmic reticulum; microsome
Post-translational modification: glycoprotein
Variants: E373L/Q374L (transmembrane domain residues in the C-terminal peptide to test for polar/charge residues); G125L (two-chain carboxylase); G128L (two-chain carboxylase); G132L (two-chain carboxylase); G363L/T367L (transmembrane domain residues in the C-terminal peptide to test for polar/charge residues); L368/372P (mutation to disrupt the transmembrane helix); N-terminal carboxylase peptide (residues 1-345) and the C-terminal peptide (345-758) two-chain form (residues 1-345 and residues 346-758) of the vitamin K-dependent gamma-glutamyl carboxylase expressed in Sf9 insect cells. The carboxylase and epoxidase activities similar to those of one-chain carboxylase. The two-chain carboxylase is joined by a disulfide bond; P378L (significantly decreases the disulfide formation in carboxylase); P80L (mutation of residue P80, which has activity similar to that of wild-type carboxylase, has a minor effect on disulfide formation)
Subunits: five transmembrane domains. Transmembrane domain interactions and residue proline 378 are essential for proper structure, especially disulfide bond formation
Molecular weight: determination of disulfide bond formation in purified two-chain carboxylase and P80L and P378L two-chain carboxylases by SDS-PAGE and Western Blot analyses
Cloning: expressed in Sf9 cells
Names used: gamma-glutamyl carboxylase; glutamate carboxylase; two-chain carboxylase (carboxylase and epoxidase activities similar to those of one-chain carboxylase)

Helgeland, L. The submicrosomal site for the conversion of prothrombin precursor to biologically active prothrombin in rat liver (1977), Biochim. Biophys. Acta, 499, 181-193.
Organisms: Rattus norvegicus
Protein: Ggcx (O88496) (Wistar strain male albino rats, vitamin K-deficient or warfarin-treated)
Cofactors: vitamin K (aquamephyton)
Inhibitors (-): CsCl; deoxycholate; NADH, dithiothreitol, and ATP deficiency decrease enzyme activity; p-chloromercuribenzoate (97% inhibition with 1.25 mM and at 5 mM the reaction is completely inhibited); sucrose; Trypsin; warfarin
Localisation: microsome
Source tissue: liver
Names used: glutamate carboxylase

Zhu, A.; Sun, H.; Raymond, R.M. Jr.; Furie, B.C.; Furie, B.; Bronstein, M.; Kaufman, R.J.; Westrick, R.; Ginsburg, D. Fatal hemorrhage in mice lacking (gamma)-glutamyl carboxylase (2007), Blood, 109, 5270-5275.
Organisms: Mus musculus
Natural substrates and products: an essential posttranslational modification required for the biological activity of a number of proteins, including proteins involved in blood coagulation and its regulation
Substrates and products: FLEEL + CO2 + O2 + vitamin K1 hydroquinone -> ? + vitamin K1 epoxide + H2O (a synthetic peptide substrate, assay for vitamin Kdependent carboxylase activity); L-glutamate + CO2 + O2 + vitamin K hydroquinone -> gamma-carboxy L-glutamate + vitamin K epoxide + H2O
Cofactors: vitamin K1
Localisation: endoplasmic reticulum (transmembrane protein)
Source tissue: blood plasma (coagulation assays); CJ7 cell (gamma-carboxylase gene targeting); liver (preparation of solubilized gamma-carboxylase); R1 cell (gamma-carboxylase gene targeting)
Variants: analysis of a Ggcx+/- intercross reveals a partial developmental block with only 50% of expected Ggcx-/- offspring surviving to term, with the latter animals dying uniformly at birth of massive intra-abdominal hemorrhage. This phenotype closely resembles the partial midembryonic loss and postnatal hemorrhage previously reported for both prothrombin and factor V (F5)deficient mice. Ggcx-/-, dying uniformly at birth of massive intra-abdominal hemorrhage. Heterozygous mice carrying a null mutation at the gamma-carboxylase (Ggcx) gene exhibit normal development and survival with no evidence of hemorrhage and normal functional activity of the vitamin Kdependent clotting factors IX, X, and prothrombin
Names used: gamma-carboxylase; gamma-glutamyl carboxylase

Tie, J.; Wu, S.; Jin, D.; Nicchitta, C.V.; Stafford, D.W. A topological study of the human gamma-glutamyl carboxylase (2000), Blood, 96, 973-978.
Organisms: Homo sapiens
Protein: GGCX (P38435)
Substrates and products: L-glutamate + CO2 + O2 + vitamin K hydroquinone -> gamma-carboxy L-glutamate + vitamin K epoxide + H2O
Cofactors: vitamin K
Localisation: cytoplasm (human glutamyl carboxylase spans the membrane at least 5times, with its N-terminus in the cytoplasm and its C-terminus in the lumen of the endoplasmic reticulum); endoplasmic reticulum membrane (amino-terminus of the gamma-glutamyl carboxylase is on the cytoplasmic side of the endoplasmic reticulum, while the carboxylterminus is on the lumenal side)
Post-translational modification: enzyme catalyzes vitamin K-dependent posttranslational modification of glutamate to gamma-carboxyl glutamate
Variants: 38-BamHI site introduces 2 amino acid residues (glycine and serine) between the hGC fragment and the Lep tag. A 10-amino acid peptide (MDYKDDDDKG), including the FLAG epitope, is introduced to the amino-terminus of the full length of hGC to make FLAG-hGC and a 8-amino acid peptide (DYKDDDDK) is attached to the carboxyl-terminus of the full length of hGC to make hGC-FLAG. The FLAG-tagged hGC cDNA is subcloned into the EcoRI (Escherichia coli RY13) site of the expression vector pCl-neo under control of the cytomegalovirus (CMV) promoter
Molecular weight: 60000 Da (proteinase K digestion of the hGC-FLAG reveals a 60 kDa fragment, indicating the lumenal location of the FLAG tag and therefore the carboxyl-terminus of the carboxylase. In contrast, FLAG-hGC does not show a proteinase Kresistant fragment except for the residual undigested full-length carboxylase, which indicates the cytoplasmic location of the FLAG tag and therefore the amino-terminus of the carboxylase); 95000 Da (full-length carboxylase)
Cloning: expressed in 293 cells
Names used: gamma-glutamyl carboxylase (polytopic membrane protein)

Czerwiec, E.; Begley, G.S.; Bronstein, M.; Stenflo, J.; Taylor, K.; Furie, B.C.; Furie, B. Expression and characterization of recombinant vitamin K-dependent gamma-glutamyl carboxylase from an invertebrate, Conus textile (2002), Eur. J. Biochem., 269, 6162-6172.
Organisms: Conus textile
Protein: Q8IA33
Substrates and products: 28-residue peptides based on residues -18 to +10 of human proprothrombin + CO2 + O2 + reduced vitamin K1 -> ?; conotoxin epsilon-TxIX + CO2 + O2 + vitamin KH2 -> ?; e-TxIX12 + CO2 + O2 + vitamin KH2 -> ? (residues 1-12 of e-TxIX); FLEEL + CO2 + O2 + reduced vitamin K1 -> ?; FLEEL + CO2 + O2 + vitamin KH2 -> ? + vitamin K epoxide + H2O; L-glutamate + CO2 + O2 + vitamin K hydroquinone -> gamma-carboxy L-glutamate + vitamin K epoxide + H2O; amino-acid sequences of the synthetic substrates and propeptides are shown; precursor analog containing 12 of the propeptide region + CO2 + O2 + reduced vitamin K1 -> ?; precursor analog containing 29 amino acids of the propeptide region + CO2 + O2 + reduced vitamin K1 -> ?; pro-e-TxIX/12 + CO2 + O2 + vitamin KH2 -> ? (residues -12 to -1 of e-TxIX precursor); pro-e-TxIX/24 + CO2 + O2 + vitamin KH2 -> ? (residues -12 to +12 of e-TxIX precursor); pro-e-TxIX/41 + CO2 + O2 + vitamin KH2 -> ? (residues -29 to +12 of e-TxIX precursor); proFactor IX + CO2 + O2 + reduced vitamin K1 -> ?; proFIX18 + CO2 + O2 + vitamin KH2 -> ? (residues -18 to -1 of proFactor IX); proFIX28 + CO2 + O2 + vitamin KH2 -> ? (residues -18 to +10 of proFactor IX); proPT18 + CO2 + O2 + vitamin KH2 -> ? (residues -18 to -1 of proprothrombin. 28-residue peptides based on residues -18 to +10 of human proprothrombin and proFactor IX with Km values of 420 lM, 1.7 microM and 6 microM); proPT28 + CO2 + O2 + vitamin KH2 -> ? (residues -18 to +10 of proprothrombin)
Cofactors: vitamin K1
KM: 0.0017 mM for 28-residue peptides based on residues -18 to +10 of human proprothrombin (pH 7.0); 0.006 mM for proFactor IX (pH 7.0); 0.052 mM for reduced vitamin K1 (pH 7.0); 0.074 mM for precursor analog containing 29 amino acids of the propeptide region (pH 7.0); 0.075 mM for precursor analog containing 12 of the propeptide region (pH 7.0); 0.42 mM for FLEEL (pH 7.0); 0.565 mM for conotoxin epsilon-TxIX (pH 7.0)
Molecular weight: 33000 Da (cells transfected with the CAT-V5/His plasmid, Western Blot); 130000 Da (SDS-PAGE, Sf21 cells transfected with the carboxylase cDNA-containing plasmid, Western Blot)
Cloning: expression in COS cells or expressed in Sf21 insect cells
Names used: gamma-glutamyl carboxylase; glutamate carboxylase

Romero, E.E.; Velazquez-Estades, L.J.; Deo, R.; Schapiro, B.; Roth, D.A. Cloning of rat vitamin K-dependent gamma-glutamyl carboxylase and developmentally regulated gene expression in postimplantation embryos (1998), Exp. Cell Res., 243, 334-346.
Organisms: Rattus norvegicus
Protein: Ggcx (O88496) (Sprague-Dawley rat)
Natural substrates and products: L-glutamate + CO2 + O2 + vitamin K hydroquinone -> gamma-carboxy L-glutamate + vitamin K epoxide + H2O
Cofactors: vitamin K
Source tissue: adipose tissue (expression of rat vitamin K-dependent carboxylase in adult and embryonic tissues); embryo (vitamin K-dependent carboxylase mRNA expression in early rat embryonic development); H4-II-E-C3 cell (rat hepatoma cell line); heart (expression of rat vitamin K-dependent carboxylase in adult and embryonic tissues); kidney (adult Sprague-Dawley rat); liver (expression of rat vitamin K-dependent carboxylase in adult and embryonic tissues); lung (expression of rat vitamin K-dependent carboxylase in adult and embryonic tissues); muscle (expression of rat vitamin K-dependent carboxylase in adult and embryonic tissues); ovary (expression of rat vitamin K-dependent carboxylase in adult and embryonic tissues); pancreas (expression of rat vitamin K-dependent carboxylase in adult and embryonic tissues); spleen (expression of rat vitamin K-dependent carboxylase in adult and embryonic tissues); stomach (expression of rat vitamin K-dependent carboxylase in adult and embryonic tissues); testis (expression of rat vitamin K-dependent carboxylase in adult and embryonic tissues)
Molecular weight: 85700 Da (calculated from sequence)
Names used: gamma-glutamyl carboxylase; glutamate carboxylase